Organism: Homo sapiens

Ligands in cell-cell communication lists:
MICA (MHC class I polypeptide-related sequence A): listed by Cellinker (via LIANA), NicheNet v2
MICB (MHC class I polypeptide-related sequence B): listed by Cellinker (via LIANA), NicheNet v2
ULBP2 (UL16-binding protein 2): listed by Cellinker (via LIANA), NicheNet v2
ULBP3 (UL16-binding protein 3): listed by Cellinker (via LIANA), NicheNet v2
RAET1E (Retinoic acid early transcript 1E): listed by NicheNet v2
RAET1G (UL-16 binding protein 5): listed by NicheNet v2

Receptor: HCST
Protein name: Hematopoietic cell signal transducer